Organism: Bos taurus
Type: enzyme
General function: Involved in hydrogen ion transmembrane transporter acti
Specific function: Involved in regulation of mitochondrial membrane ATP synthase. Necessary for H(+) conduction of ATP synthase. Facilitates energy-driven catalysis of ATP synthesis by blocking a proton leak through an alternative proton exit pathway.

Associated metabolites:
Hydrogen

Protein: ATP synthase subunit s, mitochondrial (gene ATP5S, UniProt P22027, BMDBP00736)